EC 6.3.2.4: D-Alanine-D-alanine ligase (BRENDA) (part 5 of 5)
Reaction: ATP + 2 D-alanine = ADP + phosphate + D-alanyl-D-alanine

Purification:
- overproducing strain; Salmonella enterica subsp. enterica serovar Typhimurium [Daub 1988, Knox 1989]
- recombinant Ddl; Escherichia coli [Healy 1998]
- recombinant His-tagged enzyme from Escherichia coli strain BL21(DE3) by nickel affinity chromatography; Escherichia coli, Mycobacterium tuberculosis [Skedelj 2012, Yang 2018]
- recombinant His-tagged enzyme from Escherichia coli strain BL21(DE3) by nickel affinity chromatography, tag cleavage through TEV protease, and another step of nickel affinity chromatography, followed by desalting gel filtration, dialysis, and ultrafiltration; Yersinia pestis [Tran 2016]
- recombinant His-tagged wild-type and mutant enzymes from Escherichia coli strain BL21(DE3); Helicobacter pylori [Wu 2008b]
- recombinant N-terminally His-tagged enzyme from Escherichia coli strain BL21(lambdaDE3)StarpRosetta by nickel affinity chromatography and gel filtration; Escherichia coli [Batson 2017]
- recombinant N-terminally His6-tagged enzyme from Escherichia coli strain BL21(DE3) by nickel affinity and anion exchange chromatography, followed by dialysis; Thermus thermophilus [Miki 2017]
- Van A; Escherichia coli [Bugg 1991]

Application:
- analysis (assay method for screening for effectors of alanine racemase and/or D-alanine:D-alanine ligase); Enterococcus faecalis [Vicario 1987]
- drug development (DDL is an important drug target for the development of antibacterial agents); Yersinia pestis [Tran 2016]
- drug development (the enzyme is a target for antibiotic inhibitor development, overview); Escherichia coli [Triola 2008]
- drug development (the enzyme is a target for drug development to combat against Mycobacterium tuberculosis (Mtb)); Mycobacterium tuberculosis [Yang 2018]
- drug development (the enzyme is a target for drug development. Acinetobacter baumannii is emerging as a multidrug-resistant nosocomial pathogen, that causes a number of diseases, including pneumonia, bacteremia, meningitis, and skin infections); Acinetobacter baumannii [Huynh 2015]
- drug development (the enzyme is an attractive and viable target in the search for effective antimicrobial drugs); Escherichia coli [Skedelj 2012]
- drug development (the enzyme is an attractive target for development of antimicrobial drugs); Escherichia coli [Vehar 2011]
- synthesis (D-alanine-D-alanine ligase is a biocatalyst for synthesizing D-amino acid dipeptides, use of a thermostable ATP regeneration system); Thermosynechococcus vestitus [Sato 2007]

Names used:
- the enzyme is a member of the D-Ala-D-X ligase superfamily; Helicobacter pylori [Wu 2008b]
- AbDDL; Acinetobacter baumannii [Huynh 2015]
- ATP-dependent D-Ala:D-Ala ligase; Thermus thermophilus [Miki 2017]
- BBR47_20440; Brevibacillus brevis [Takenaka 2015]
- BMD_0213; Priestia megaterium [Asker 2014]
- BMQ_0219; Priestia megaterium [Asker 2014]
- BMWSH_5013; Priestia megaterium [Asker 2014]
- D-Ala:D-Ala ligase; Escherichia coli [Batson 2017]
- D-alanine:D-alanine (D-lactate) ligase (ADP); Leuconostoc mesenteroides [Neuhaus 2011]
- D-Alanine:D-alanine ligase; Escherichia coli, Helicobacter pylori, Mycobacterium tuberculosis, Streptococcus sanguinis [Wu 2008a, Prosser 2013, Vehar 2011, Skedelj 2012, Azam 2014]
- D-alanyl-D-alanine ligase B; Escherichia coli [Park 1996]
- DD1; Escherichia coli [Triola 2008]
- DDI; Escherichia coli [Triola 2008]
- Ddl; Mycobacterium tuberculosis, Mycolicibacterium smegmatis, Escherichia coli, Enterococcus faecium, Streptomyces lavendulae, Thermotoga maritima, Synechocystis sp. PCC 6803, Oceanobacillus iheyensis, Chlamydia trachomatis, Helicobacter pylori, Xanthomonas oryzae, Yersinia pestis, Brevibacillus brevis, Thermus thermophilus, Acinetobacter baumannii, Streptococcus sanguinis [Feng 2003, Healy 1998, Gholizadeh 2001, Noda 2004, Sato 2005, McCoy 2005, Sato 2006, Wu 2008a, Wu 2008b, Doan 2014, Prosser 2013, Vehar 2011, Skedelj 2012, Tran 2016, Takenaka 2015, Miki 2017, Huynh 2015, Azam 2014]
- DdlA; Mycobacterium tuberculosis [Yang 2018]
- DdlB; Escherichia coli [Wu 2008a, Park 1996, Skedelj 2012]
- DdlB ligase; Escherichia coli [Skedelj 2012]
- dll; Yersinia pestis, Priestia megaterium [Tran 2016, Asker 2014]
- dllB; Yersinia pestis [Tran 2016]
- EcDdlB; Escherichia coli [Batson 2017]
- Rv2981c; Mycobacterium tuberculosis [Yang 2018]
- SsDdl; Streptococcus sanguinis [Azam 2014]
- Tb-DdlA; Mycobacterium tuberculosis [Yang 2018]
- TmDdl; Thermosynechococcus vestitus [Sato 2007]
- TtDdL; Thermus thermophilus [Miki 2017]
- TTHA1587; Thermus thermophilus [Miki 2017]
- YpDDL; Yersinia pestis [Tran 2016]

References:
[Daub 1988] Daub, E.; Zawadzke, L.E.; Botstein, D.; Walsh, C.T. Isolation, cloning, and sequencing of the Salmonella typhimurium ddlA gene with purification and characterization of its product, D-alanine:D-alanine ligase (ADP forming) (1988), Biochemistry, 27, 3701-3708.
[Vicario 1987] Vicario, P.P.; Green, B.G.; Katzen, H.M. A single assay for simultaneously testing effectors of alanine racemase and/or D-alanine:D-alanine ligase (1987), J. Antibiot., 15, 209-216.
[Bugg 1991] Bugg, T.D.H.; Dutka-Malen, S.; Athur, M.; Courvalin, P.; Walsh, C.T. Identification of vancomycin resistance protein VanA as a D-alanine:D-alanine ligase of altered substrate specificity (1991), Biochemistry, 30, 2017-2021.
[Knox 1989] Knox, J.R.; Liu, H.; Walsh, C.T.; Zawadzke, L.E. D-Alanine-D-alanine ligase (ADP) from Salmonella typhimurium. Overproduction, purification, crystallization and preliminary X-ray analysis (1989), J. Mol. Biol., 205, 461-463.
[Feng 2003] Feng, Z.; Barletta, R.G. Roles of Mycobacterium smegmatis D-alanine:D-alanine ligase and D-alanine racemase in the mechanisms of action of and resistance to the peptidoglycan inhibitor D-cycloserine (2003), Antimicrob. Agents Chemother., 47, 283-291.
[Healy 1998] Healy, V.L.; Park, I.S.; Walsh, C.T. Active-site mutants of the VanC2 D-alanyl-D-serine ligase, characteristic of one vancomycin-resistant bacterial phenotype, revert towards wild-type D-alanyl-D-alanine ligases (1998), Chem. Biol., 5, 197-207.
[Gholizadeh 2001] Gholizadeh, Y.; Prevost, M.; Van Bambeke, F.; Casadewall, B.; Tulkens, P.M.; Courvalin, P. Sequencing of the ddl gene and modeling of the mutated D-alanine:D-alanine ligase in glycopeptide-dependent strains of Enterococcus faecium (2001), Protein Sci., 10, 836-844.
[Noda 2004] Noda, M.; Kawahara, Y.; Ichikawa, A.; Matoba, Y.; Matsuo, H.; Lee, D.G.; Kumagai, T.; Sugiyama, M. Self-protection mechanism in D-cycloserine-producing Streptomyces lavendulae. Gene cloning, characterization, and kinetics of its alanine racemase and D-alanyl-D-alanine ligase, which are target enzymes of D-cycloserine (2004), J. Biol. Chem., 279, 46143-46152.
[Sato 2005] Sato, M.; Kirimura, K.; Kino, K. D-Amino acid dipeptide production utilizing D-alanine-D-alanine ligases with novel substrate specificity (2005), J. Biosci. Bioeng., 99, 623-628.
[McCoy 2005] McCoy, A.J.; Maurelli, A.T. Characterization of Chlamydia MurC-Ddl, a fusion protein exhibiting D-alanyl-D-alanine ligase activity involved in peptidoglycan synthesis and D-cycloserine sensitivity (2005), Mol. Microbiol., 57, 41-52.
[Sato 2006] Sato, M.; Kirimura, K.; Kino, K. Substrate specificity of thermostable D-alanine-D-alanine ligase from Thermotoga maritima ATCC 43589 (2006), Biosci. Biotechnol. Biochem., 70, 2790-2792.
[Sato 2007] Sato, M.; Masuda, Y.; Kirimura, K.; Kino, K. Thermostable ATP regeneration system using polyphosphate kinase from Thermosynechococcus elongatus BP-1 for D-amino acid dipeptide synthesis (2007), J. Biosci. Bioeng., 103, 179-184.
[Triola 2008] Triola, G.; Wetzel, S.; Ellinger, B.; Koch, M.; Huebel, K.; Rauh, D.; Waldmann, H. ATP competitive inhibitors of D-alanine-D-alanine ligase based on protein kinase inhibitor scaffolds (2008), Bioorg. Med. Chem., 17, 1079-1087.
[Wu 2008a] Wu, D.; Kong, Y.; Han, C.; Chen, J.; Hu, L.; Jiang, H.; Shen, X. D-Alanine:D-alanine ligase as a new target for the flavonoids quercetin and apigenin (2008), Int. J. Antimicrob. Agents, 32, 421-426.
[Wu 2008b] Wu, D.; Zhang, L.; Kong, Y.; Du, J.; Chen, S.; Chen, J.; Ding, J.; Jiang, H.; Shen, X. Enzymatic characterization and crystal structure analysis of the D-alanine-D-alanine ligase from Helicobacter pylori (2008), Proteins, 72, 1148-1160.
[Park 1996] Park, I.-S.; Lin, C.-H.; Walsh, C.T. Gain of D-alanyl-D-lactate or D-lactyl-D-alanine synthetase activities in three active-site mutants of the Escherichia coli D-alanyl-D-alanine ligase B (1996), Biochemistry, 35, 10464-10471.
[Doan 2014] Doan, T.T.; Kim, J.K.; Ngo, H.P.; Tran, H.T.; Cha, S.S.; Min Chung, K.; Huynh, K.H.; Ahn, Y.J.; Kang, L.W. Crystal structures of D-alanine-D-alanine ligase from Xanthomonas oryzae pv. oryzae alone and in complex with nucleotides (2014), Arch. Biochem. Biophys., 545C, 92-99.
[Prosser 2013] Prosser, G.A.; de Carvalho, L.P. Reinterpreting the mechanism of inhibition of Mycobacterium tuberculosis D-alanine:D-alanine ligase by D-cycloserine (2013), Biochemistry, 52, 7145-7149.
[Vehar 2011] Vehar, B.; Hrast, M.; Kovac, A.; Konc, J.; Mariner, K.; Chopra, I.; O'Neill, A.; Janezic, D.; Gobec, S. Ellipticines and 9-acridinylamines as inhibitors of D-alanine:D-alanine ligase (2011), Bioorg. Med. Chem., 19, 5137-5146.
[Neuhaus 2011] Neuhaus, F.C. Role of the omega loop in specificity determination in subsite 2 of the D-alanine:D-alanine (D-lactate) ligase from Leuconostoc mesenteroides: a molecular docking study (2011), J. Mol. Graph. Model., 30, 31-37.
[Skedelj 2012] Skedelj, V.; Arsovska, E.; Tomasic, T.; Kroflic, A.; Hodnik, V.; Hrast, M.; Bester-Rogac, M.; Anderluh, G.; Gobec, S.; Bostock, J.; Chopra, I.; O'Neill, A.J.; Randall, C.; Zega, A. 6-Arylpyrido[2,3-d]pyrimidines as novel ATP-competitive inhibitors of bacterial D-alanine:D-alanine ligase (2012), PLoS ONE, 7, e39922.
[Tran 2016] Tran, H.T.; Hong, M.K.; Ngo, H.P.; Huynh, K.H.; Ahn, Y.J.; Wang, Z.; Kang, L.W. Structure of D-alanine-D-alanine ligase from Yersinia pestis nucleotide phosphate recognition by the serine loop (2016), Acta Crystallogr. Sect. D, 72, 12-21 .
[Takenaka 2015] Takenaka, T.; Ito, T.; Miyahara, I.; Hemmi, H.; Yoshimura, T. A new member of MocR/GabR-type PLP-binding regulator of D-alanyl-D-alanine ligase in Brevibacillus brevis (2015), FEBS J., 282, 4201-4217 .
[Asker 2014] Asker, M.; Shady, H.; Soliman, M.; Gadalla, M.; Abd el-Nasser, S. Cloning and expression of a D-alanine-D-alanine ligase gene from Bacillus megaterium in Escherichia coli (2014), Int. J. Pharm. Sci. Rev. Res., 25, 183-187 .
[Miki 2017] Miki, Y.; Okazaki, S.; Asano, Y. Engineering an ATP-dependent D-Ala D-Ala ligase for synthesizing amino acid amides from amino acids (2017), J. Ind. Microbiol. Biotechnol., 44, 667-675 .
[Huynh 2015] Huynh, K.H.; Hong, M.K.; Lee, C.; Tran, H.T.; Lee, S.H.; Ahn, Y.J.; Cha, S.S.; Kang, L.W. The crystal structure of the D-alanine-D-alanine ligase from Acinetobacter baumannii suggests a flexible conformational change in the central domain before nucleotide binding (2015), J. Microbiol., 53, 776-782 .
[Azam 2014] Azam, S.; Abbasi, S.; Akhtar, A.; Mirza, M. Comparative modeling and molecular docking studies of D-alanine D-alanine ligase a target of antibacterial drugs (2014), Med. Chem. Res., 23, 4108-4137 .
[Yang 2018] Yang, S.; Xu, Y.; Wang, Y.; Ren, F.; Li, S.; Ding, W.; Ma, Y.; Zhang, W. The biological properties and potential interacting proteins of D-alanyl-D-alanine ligase a from Mycobacterium tuberculosis (2018), Molecules, 23, 324-338 .
[Batson 2017] Batson, S.; de Chiara, C.; Majce, V.; Lloyd, A.J.; Gobec, S.; Rea, D.; Fueloep, V.; Thoroughgood, C.W.; Simmons, K.J.; Dowson, C.G.; Fishwick, C.W.G.; de Carvalho, L.P.S.; Roper, D.I. Inhibition of D-Ala D-Ala ligase through a phosphorylated form of the antibiotic D-cycloserine (2017), Nat. Commun., 8, 1939 .